CLU (Homo sapiens): relations recorded in Comparative Toxicogenomics Database
Gene-to-gene relations here were derived automatically, often by joining two papers through a shared chemical. They need not mean that one gene acts on the other.

CLU catalyses a step that follows the step catalysed by ATOX1 [PMID 21242307, 32278528]; ATP7A [PMID 11350187, 14985339, 15467011, 15923132, 21242307, 21336677 and 5 more]; ATP7B [PMID 16549536, 21242307, 24368744, 24522273, 32278528]; CLDN3 [PMID 21242307, 23053666]; CLDN4 [PMID 21242307, 23053666]; MTHFR [PMID 21242307, 24583748]; SCO1 [PMID 21242307, 21563821]; SCO2 [PMID 21242307, 21563821, 23345593]; SELENBP1 [PMID 21242307, 23720494]; SLC31A1 [PMID 21242307, 25594011, 32278528]; SLC31A2 [PMID 21242307, 24522273]; SMIM1 [PMID 21242307, 23720494].
CLU changes the state of ATP7B; PARP1 [PMID 15538973].
CLU controls expression of CASP3 [PMID 15538973].
CLU has its expression controlled by MIR137 [PMID 25505154]; NOG [PMID 27188386]; RGS2 [PMID 34170685]; TGFB1 [PMID 30165855].
CLU has its state changed by ABCG2 [PMID 23896426, 37660740]; AKR1C3 [PMID 21242307, 21910479]; AKR7A2 [PMID 21242307, 21910479]; ALB [PMID 11961005, 21242307]; ALOX5 [PMID 10698703, 21242307]; AOC3 [PMID 16081681, 21242307]; APP [PMID 12192006, 21242307, 24276282]; ATOX1 [PMID 23896426, 32278528]; ATP7A [PMID 11350187, 14985339, 15467011, 15923132, 21242307, 21336677 and 7 more]; ATP7B [PMID 16549536, 23896426, 24368744, 24522273, 32278528]; CA1 [PMID 23720494, 23896426]; CAT [PMID 7491977, 9825118, 11297530, 11641398, 18930813, 19231354 and 7 more]; CLDN3 [PMID 23053666, 23896426]; CLDN4 [PMID 23053666, 23896426]; CSF2 [PMID 21242307, 37871686]; CYP1A1 [PMID 21242307, 25061110]; CYP1A2 [PMID 21242307, 25061110]; CYP2C9 [PMID 21242307, 25061110]; CYP2D6 [PMID 21242307, 25061110]; CYP2E1 [PMID 21242307, 25061110]; CYP3A4 [PMID 21242307, 25061110]; CYP4A11 [PMID 21242307, 25061110]; DCXR [PMID 21242307, 28595002]; EGF [PMID 1502195, 23896426]; ESR1 [PMID 23896426, 31689473].
CLU has its state changed by FLOT1 [PMID 22669515, 25895662]; FLOT2 [PMID 22669515, 25895662]; GCLC [PMID 23896426]; GPX1 [PMID 8824885, 21242307]; HSPA1B [PMID 16513158, 23896426]; HTN3 [PMID 18975018, 21242307]; IAPP [PMID 21242307, 23793354]; IFNA1 [PMID 16005709, 23896426]; IFNA13 [PMID 16005709, 23896426]; IFNG [PMID 19306086, 21242307, 23896426, 24518246]; IGF1 [PMID 21242307, 22843358]; IL13 [PMID 21242307, 24518246]; IL1A [PMID 1502195, 9278552, 23896426]; IL1B [PMID 1502195, 10802230, 21242307, 23896426]; IL6 [PMID 16513158, 20471814, 21333594, 23896426]; INS [PMID 21242307, 22031853]; LEP [PMID 10965932, 23896426]; MCOLN1 [PMID 20864526, 23896426]; MIR182 [PMID 22045813, 23896426]; MIR183 [PMID 22045813, 23896426]; MIR96 [PMID 22045813, 23896426]; MT1A [PMID 22995156, 23896426]; MT2A [PMID 20303360, 21328412, 23896426]; MTHFR [PMID 23896426, 24583748]; NBDY [PMID 23720494, 23896426].
CLU has its state changed by NGB [PMID 19154338, 23896426]; NQO1 [PMID 9343371, 15044633, 21242307]; POR [PMID 20561902, 21215309, 21242307, 25061110, 27558805, 29058724]; PPCDC [PMID 23720494, 23896426]; PRDX1 [PMID 21242307]; PRKCD [PMID 21242307, 25523949]; PRNP [PMID 17112476, 21242307]; PSEN1 [PMID 21239495, 23896426]; SCO1 [PMID 21563821, 23896426]; SCO2 [PMID 21563821, 23345593, 23896426]; SELENBP1 [PMID 23720494, 23896426]; SIRT6 [PMID 21242307, 36356655]; SLC11A2 [PMID 12388109, 19306086, 22562489, 23896426, 28904291]; SLC30A1 [PMID 18615482, 23896426]; SLC30A2 [PMID 17065149, 17126599, 17349999, 19494234, 19496757, 23896426]; SLC30A3 [PMID 17349999, 23896426]; SLC30A5 [PMID 17234632, 23896426]; SLC30A8 [PMID 16984975, 23896426]; SLC31A1 [PMID 23896426, 25594011, 32278528]; SLC31A2 [PMID 23896426, 24522273]; SLC39A1 [PMID 11301334, 12888280, 14525987, 15322118, 17126599, 23896426 and 1 more]; SLC39A14 [PMID 23896426, 28904291]; SLC39A4 [PMID 12801924, 14709598, 15322118, 17126599, 17202136, 23896426]; SLC39A6 [PMID 12839489, 17126599, 18272141, 23896426]; SLC39A8 [PMID 18390834, 22345571, 23896426, 26102734, 34822840].
CLU has its state changed by SLC45A4 [PMID 21242307, 29058724]; SLC47A1 [PMID 23896426, 27871888]; SLC47A2 [PMID 23896426, 27871888]; SLC8A1 [PMID 10329968, 23896426]; SMIM1 [PMID 23720494, 23896426]; SNCA [PMID 21242307]; SOD1 [PMID 8824885, 21242307]; SOD2 [PMID 10464329, 11297530, 12538496, 16162655, 16910777, 18930813 and 5 more]; TNF [PMID 7532385, 7534305, 9374527, 10802230, 12723939, 16513158 and 6 more]; TRPM7 [PMID 23896426, 30770447, 32080757]; TRPV5 [PMID 23896426, 23968883]; TRPV6 [PMID 21146870, 23896426, 23968883]; VEGFA [PMID 21242307, 31162603].
CLU is affected by (S)-ropivacaine [PMID 15538973]; 1,1'-azobis(N,N-dimethylformamide) [PMID 21242307]; 1-nitropyrene [PMID 19041380]; 17beta-estradiol [PMID 12370124, 19619570, 20381596, 21185374, 26945725, 30165855 and 1 more]; 17beta-hydroxy-17-methylestra-4,9,11-trien-3-one [PMID 17010196, 17148459, 17325745]; 17beta-hydroxy-5alpha-androstan-3-one [PMID 21291947]; 2,3,7,8-tetrachlorodibenzodioxine [PMID 19619570, 33956508]; 2,3-dimethoxynaphthalene-1,4-dione [PMID 17547211]; 4,4'-Dichlorobenzophenone [PMID 21291947]; 4,4'-sulfonyldiphenol [PMID 31601247]; 5-aza-2'-deoxycytidine [PMID 17064661, 19234609]; Aflatoxin B2 alpha [PMID 30157460]; Arsenic Trioxide [PMID 22521957, 27829220]; CGP 52608 [PMID 28238834]; Copper [PMID 20971185]; D-penicillamine [PMID 21242307]; DDE [PMID 21291947]; Dasatinib [PMID 20579391]; Enterolactone [PMID 19167446]; Lactic Acid [PMID 30851411]; Licochalcone B [PMID 33647349]; Meclizine [PMID 12388792]; Methazolamide [PMID 12388792]; N-acetyl-L-cysteine [PMID 35065218]; Resveratrol [PMID 25505154].
CLU is affected by Selenium [PMID 19244175]; Silver [PMID 26014281, 27131904]; T-2 toxin [PMID 31863870, 34581912]; Tanshinone I [PMID 15849732]; Vanadium [PMID 19000753]; Verapamil [PMID 12388792]; Vitamin E [PMID 19244175]; Zinc deficiency [PMID 18593933]; acrylamide [PMID 32763439]; aflatoxin B1 [PMID 30157460]; all-trans-retinoic acid [PMID 18230668, 20530235, 21934132, 23724009]; ammonium chloride [PMID 21242307]; amphotericin B [PMID 28534445]; bathocuproine disulfonic acid [PMID 21242307]; belinostat [PMID 19234609, 19606018]; benzene [PMID 19162166]; benzo[a]pyrene [PMID 27901495, 30157460]; benzo[a]pyrene diol epoxide I [PMID 20382639]; bicalutamide [PMID 17148459, 17325745]; bisphenol A [PMID 25181051, 26320837, 29275510, 30903817, 30951980, 34585602 and 2 more]; bortezomib [PMID 20977926]; cadmium atom [PMID 12890491, 33559965]; calcitriol [PMID 8593782, 9528999]; cisplatin [PMID 27392435]; cobalt dichloride [PMID 16827160, 19320972].
CLU is affected by copper(II) chloride [PMID 21242307]; copper(II) oxide [PMID 22077320]; copper(II) sulfate [PMID 19549813]; coumestrol [PMID 19167446]; cyclosporin A [PMID 25562108]; depsipeptide [PMID 17064661]; dexamethasone [PMID 17522070, 20032058, 25047013]; diallyl trisulfide [PMID 34995734]; dichlorine [PMID 35065218]; diethylstilbestrol [PMID 15289156, 15766595]; dimethylarsinous acid [PMID 20886546, 23876855]; dioxygen [PMID 22535156]; dorsomorphin [PMID 27188386]; doxorubicin [PMID 15033991, 22016648, 26320837, 30261314]; entinostat [PMID 26272509, 27188386]; ethanol [PMID 15963989, 28069986, 30319688]; formaldehyde [PMID 20655997]; fulvestrant [PMID 26320837]; gemcitabine [PMID 19007378]; hydrogen peroxide [PMID 21242307]; ibuprofen [PMID 17070997]; iron dichloride [PMID 35984750]; lead(0) [PMID 28903495, 31636367]; levamisole [PMID 11139434]; megestrol [PMID 12388792].
CLU is affected by methylarsonous acid [PMID 20886546, 23876855]; methylisothiazolinone [PMID 31629900]; nickel atom [PMID 14575637]; okadaic acid [PMID 23561263]; olanzapine [PMID 25821032]; ozone [PMID 12763052, 23033980, 33026818]; p-chloromercuribenzoic acid [PMID 26272509, 27188386]; panobinostat [PMID 26272509, 27188386]; paracetamol [PMID 12883083, 17522070, 25704631, 33387578]; perfluorooctanoic acid [PMID 26879310]; phenethyl isothiocyanate [PMID 26678675]; phenylmercury acetate [PMID 26272509, 27188386]; potassium chromate [PMID 22714537]; potassium dichromate [PMID 18332044]; raloxifene hydrochloride [PMID 12370124, 16202921]; ribonucleotide; rofecoxib [PMID 17070997]; sarin [PMID 19522546]; silicon dioxide [PMID 25351596, 25895662]; silver molecular entity [PMID 29703973]; sodium arsenite [PMID 12377979, 12760830, 20886546, 29361514, 30528433, 34032870 and 1 more]; sulindac [PMID 12388792]; sunitinib [PMID 31533062]; tert-butyl hydroperoxide [PMID 15963989]; testosterone [PMID 33359661].
CLU is affected by thimerosal [PMID 16870260, 27188386]; titanium dioxide [PMID 19695317, 23557971, 27760801]; trichostatin A [PMID 14575637, 19234609, 24935251]; tris(2-butoxyethyl) phosphate [PMID 29024780]; valproic acid [PMID 23179753, 25979313, 27188386, 28001369].
CLU is in a complex with AR; ATP7A; ATP7B; RORA.